Organism: Drosophila melanogaster

Steps, following the curated links (steps without a link are placed after those that make their inputs):

(1) Binding
Inputs: beta-1,3-glucan + GNBP3
Outputs: GNBP3:beta-1,3-glucan
Location: extracellular
Where:
  beta-1,3-glucan = (1->3)-beta-D-glucan
  GNBP3:beta-1,3-glucan = complex of beta-1,3-glucan, GNBP3
PMID: 15476918
Followed by: step 2

(2) Activation
Inputs: PSH
Outputs: PSH_act
Location: extracellular
Regulated by: GNBP3
PMID: 15653304, 15476918
Followed by: step 3

(3) Cleavage
Inputs: proSpaetzle
Outputs: Spaetzle
Location: extracellular
Catalysed by: PSH_act
Where:
  proSpaetzle = complex of proSpaetzle (spz) {cleavage site at 106}, proSpaetzle (spz) {cleavage site at 106}
  Spaetzle = complex of Spaetzle (spz), Spaetzle (spz)
PMID: 15653304, 15797509
Followed by: step 6

(4) Activation
Inputs: serine protease
Outputs: serine protease_act
Location: extracellular
Where:
  serine protease: family of Homo sapiens ADAM10, PSMB4, APH1A, CASP2, CASP3, PSMC5, PSMC1, PSMD4, FURIN, PSMD3, PSMD1, NCSTN, TLL1, PSMB2, PSMB3, PSMC2, ADAM17, RHBDL2, PSMB5, CASP6, CASP9, CASP7, PSMD13, CASP4, TLL2, PSMD9, PSMD12, PSMD11, PSMA5, PSMB9, PSMB8, PSMD7, PSMA3, PSMA2, PSMA1, PSMA6, PSMB10, PSMB7, ESPL1, CASP5, PSMD6, F2, PSENEN, PSMA7, PSMB6, PSMB1, RHBDL1, CASP1, APH1B, PSMC4, GZMB, PSMD2, CNDP1, PSMD5, CASP14, PSMD8, PSMD10, CASP10, PSMA4, PSEN2, PSMC3, PSEN1, CASP8, BMP1, KLK3; Drosophila melanogaster psh
  serine protease_act: family of Homo sapiens ADAM10, PSMB4, APH1A, CASP2, CASP3, PSMC5, PSMC1, PSMD4, FURIN, PSMD3, PSMD1, NCSTN, TLL1, PSMB2, PSMB3, PSMC2, ADAM17, RHBDL2, PSMB5, CASP6, CASP9, CASP7, PSMD13, CASP4, TLL2, PSMD9, PSMD12, PSMD11, PSMA5, PSMB9, PSMB8, PSMD7, PSMA3, PSMA2, PSMA1, PSMA6, PSMB10, PSMB7, ESPL1, CASP5, PSMD6, F2, PSENEN, PSMA7, PSMB6, PSMB1, RHBDL1, CASP1, APH1B, PSMC4, GZMB, PSMD2, CNDP1, PSMD5, CASP14, PSMD8, PSMD10, CASP10, PSMA4, PSEN2, PSMC3, PSEN1, CASP8, BMP1, KLK3; Drosophila melanogaster psh
PMID: 14603309, 14751763, 15653304, 15476918, 15826489
Followed by: step 5

(5) Cleavage
Inputs: proSpaetzle
Outputs: Spaetzle
Location: extracellular
Catalysed by: serine protease_act
PMID: 15653304, 15476918, 15826489, 14603309, 14751763
Followed by: step 6

(6) Binding
Inputs: Spaetzle [extracellular] + Toll (Tl) [plasma membrane (integral to plasma membrane)]
Outputs: Toll:Spaetzle [plasma membrane]
Where:
  Toll:Spaetzle = complex of Toll (Tl), Spaetzle
PMID: 12872120, 15653304, 15795223, 14603309
Followed by: step 7

(7) Binding
Inputs: Toll:Spaetzle [plasma membrane] + Toll (Tl) [plasma membrane (integral to plasma membrane)]
Outputs: Toll dimer:Spaetzle [plasma membrane]
Where:
  Toll dimer:Spaetzle = complex of Toll, Spaetzle
  Toll = complex of Toll (Tl), Toll (Tl)
PMID: 15653304, 15795223, 14603309
Followed by: step 8

(8) Binding
Inputs: Toll [plasma membrane (integral to plasma membrane)] + Tube:dMyD88 [plasma membrane (extrinsic to internal side of plasma membrane)]
Outputs: Toll:dMyD88:Tube [plasma membrane]
Where:
  Tube:dMyD88 = complex of Tube, dMyD88
  Toll:dMyD88:Tube = complex of Tube, dMyD88, Toll
PMID: 14603309, 15653304, 12495727, 12351681
Followed by: step 9

(9) Binding
Inputs: Toll:dMyD88:Tube [plasma membrane] + Pelle (pll) [cytosol]
Outputs: Toll:dMyD88:Tube:Pelle {form 2} [plasma membrane]
Where:
  Toll:dMyD88:Tube:Pelle {form 2} = complex of dMyD88, Toll, Pelle (pll), Tube
PMID: 14603309, 11934858, 15708304, 12351681
Followed by: step 10

(10) Autophosphorylation
Inputs: Pelle (pll)
Outputs: Pelle_p (pll)
Location: plasma membrane (extrinsic to internal side of plasma membrane)
PMID: 11934858
Followed by: step 11

(11) Dissociation
Inputs: Toll:dMyD88:Tube:Pelle {form 1} [plasma membrane]
Outputs: Toll:dMyD88:Tube [plasma membrane] + Pelle_p (pll) [cytosol]
Where:
  Toll:dMyD88:Tube:Pelle {form 1} = complex of Tube, Toll, dMyD88, Pelle_p (pll)
PMID: 11934858
Followed by: step 12, step 15

(12) Phosphorylation reaction
Inputs: dTRAF2(dTRAF) (Traf6)
Outputs: dTRAF2(dTRAF)_p (Traf6)
Location: cytosol
Catalysed by: Pelle_p (pll)
PMID: 12495727, 15653304, 11934858, 11447260
Followed by: step 13

(13) Binding
Inputs: Ref(2)P:DaPKC + dTRAF2(dTRAF)_p (Traf6)
Outputs: dTRAF2:Ref(2)P:DaPKC
Location: cytosol
Where:
  Ref(2)P:DaPKC = complex of Ref(2)P, DaPKC
  dTRAF2:Ref(2)P:DaPKC = complex of dTRAF2(dTRAF)_p (Traf6), Ref(2)P:DaPKC
PMID: 15653304, 12446795
Followed by: step 14

(14) Translocation
Inputs: dTRAF2:Ref(2)P:DaPKC [cytosol]
Outputs: dTRAF2:Ref(2)P:DaPKC [nucleus]
PMID: 12495727, 15653304

(15) Activation
Inputs: protein kinase
Outputs: protein kinase_act
Location: cytosol
Regulated by: Pelle_p (pll)
Where:
  protein kinase: any of MAP4K3, AKT1, MAPK7, MAP2K5, ACVR1, MAP2K2, MKNK1, PDPK1, AMHR2, PAK1, GRK3, CSNK1E, TGFBR1, ACVR1B, PRKAB1, BMPR1A, PRKCQ, CDK4, MAPK10, MAPK12, PRKAA2, MAPKAPK3, IRAK1, MAPK11, RAF1, PAK5, MAPKAPK2, CDK2, PAK4, PRKAG1, PRKACB, KDR, BRAF, CDK1, TYK2, CSNK1D, PRKG1, CSNK1A1, JAK2, PRKCB, PAK6, MAP3K3, JAK3, PDGFRB, MNAT1, CCNH, FLT4, PRKAB2, GRK4, KIT, IKBKB, BTK, SYK, BMPR2, ZAP70, PRKACG, AKT3, PRKACA, MAP3K10, FGFR3, ACVRL1, PDGFRA, IKBKE, MAP2K1, PRKCH, BMPR1B, CHUK, LTK, GRK6, CSNK1G3, MET, MAP3K14, FGFR4, RIPK3, MAPK1, IKBKG, FLT1, IGF1R, PRKAR2B, PRKAR1B, PRKG2, MAP3K1, MAP2K7, MAP2K3, MAP3K12, MAP4K2, MTOR, IRAK4, RIPK2, ACVR2B, PRKAA1, PLK1, RPS6KA2, NTRK1, ARAF, WEE1, TEC, ACVR2A, MAP3K11, FYN, ALK, LCK, CAMK2D, CAMK2G, CAMK2B, PRKAR2A, TGFBR2, RIPK1, PRKCA, CDK9, CSNK1G2, CSNK1G1, INSR, MAP3K2, MAP3K8, PRKCZ, RPS6KB2, MAPK14, MAP3K7, PTK2B, PTK2, MOS, PRKCI, CSK, MAPK3, EGFR, SRC, MAP3K9, CDK7, GFRA1, MAP3K5, MAPK13, JAK1, FGFR2, ITK, CAMK2A, IRAK2, MAP3K21, GRK2, RPS6KB1, MAPKAPK5, CDC7, MAP2K4, MAPK9, MAPK8, PRKAR1A, GRK5, MAP3K13, PRKAG2, GRK7, PRKAG3, RYK, GSK3B, GSK3A, PRKCG, RPS6KA6, RPS6KA3, CDK5, CDK6, NGFR, CDK8, CDK3, FGFR1, MAP2K6, PLK3, NLK, PRKCE, PAK2, RPS6KA1, AKT2, PRKCD
  protein kinase_act: any of MAP4K3, AKT1, MAPK7, MAP2K5, ACVR1, MAP2K2, MKNK1, PDPK1, AMHR2, PAK1, GRK3, CSNK1E, TGFBR1, ACVR1B, PRKAB1, BMPR1A, PRKCQ, CDK4, MAPK10, MAPK12, PRKAA2, MAPKAPK3, IRAK1, MAPK11, RAF1, PAK5, MAPKAPK2, CDK2, PAK4, PRKAG1, PRKACB, KDR, BRAF, CDK1, TYK2, CSNK1D, PRKG1, CSNK1A1, JAK2, PRKCB, PAK6, MAP3K3, JAK3, PDGFRB, MNAT1, CCNH, FLT4, PRKAB2, GRK4, KIT, IKBKB, BTK, SYK, BMPR2, ZAP70, PRKACG, AKT3, PRKACA, MAP3K10, FGFR3, ACVRL1, PDGFRA, IKBKE, MAP2K1, PRKCH, BMPR1B, CHUK, LTK, GRK6, CSNK1G3, MET, MAP3K14, FGFR4, RIPK3, MAPK1, IKBKG, FLT1, IGF1R, PRKAR2B, PRKAR1B, PRKG2, MAP3K1, MAP2K7, MAP2K3, MAP3K12, MAP4K2, MTOR, IRAK4, RIPK2, ACVR2B, PRKAA1, PLK1, RPS6KA2, NTRK1, ARAF, WEE1, TEC, ACVR2A, MAP3K11, FYN, ALK, LCK, CAMK2D, CAMK2G, CAMK2B, PRKAR2A, TGFBR2, RIPK1, PRKCA, CDK9, CSNK1G2, CSNK1G1, INSR, MAP3K2, MAP3K8, PRKCZ, RPS6KB2, MAPK14, MAP3K7, PTK2B, PTK2, MOS, PRKCI, CSK, MAPK3, EGFR, SRC, MAP3K9, CDK7, GFRA1, MAP3K5, MAPK13, JAK1, FGFR2, ITK, CAMK2A, IRAK2, MAP3K21, GRK2, RPS6KB1, MAPKAPK5, CDC7, MAP2K4, MAPK9, MAPK8, PRKAR1A, GRK5, MAP3K13, PRKAG2, GRK7, PRKAG3, RYK, GSK3B, GSK3A, PRKCG, RPS6KA6, RPS6KA3, CDK5, CDK6, NGFR, CDK8, CDK3, FGFR1, MAP2K6, PLK3, NLK, PRKCE, PAK2, RPS6KA1, AKT2, PRKCD
PMID: 14603309, 14751763, 15653304, 15476918

(16) Binding
Inputs: GNBP1 + PGRP-SA
Outputs: PGRP-SA:GNBP1
Location: extracellular
Where:
  PGRP-SA:GNBP1 = complex of GNBP1, PGRP-SA
PMID: 15708304
Followed by: step 17

(17) Binding
Inputs: Lys-PGN + PGRP-SA:GNBP1
Outputs: PGRP-SA:GNBP1:PGN
Location: extracellular
Where:
  Lys-PGN = peptidoglycan
  PGRP-SA:GNBP1:PGN = complex of PGRP-SA:GNBP1, Lys-PGN
PMID: 15476918, 15708304

(18) Binding
Inputs: PGRP-SD + Lys-PGN
Outputs: PGRP-SD:PGN
Location: extracellular
Where:
  PGRP-SD:PGN = complex of Lys-PGN, PGRP-SD
PMID: 15476918, 16924255

(19) Binding
Inputs: PSH + NEC(Spn43Ac)
Outputs: PSH:NEC
Location: extracellular
Where:
  PSH:NEC = complex of PSH, NEC(Spn43Ac)
PMID: 15653304

Members (sub-pathways included) (17): Dif, DptA, Drs, GNBP1, GNBP3, PGRP-SA, PGRP-SD, Tl, Traf6, cact, dl, nec, pll, psh, ref(2)P, spz, tub
Homo sapiens genes: ACVR1, ACVR1B, ACVR2A, ACVR2B, ACVRL1, ADAM10, ADAM17, AKT1, AKT2, AKT3, ALK, AMHR2, APH1A, APH1B, ARAF, BMP1, BMPR1A, BMPR1B, BMPR2, BRAF, BTK, CAMK2A, CAMK2B, CAMK2D, CAMK2G, CASP1, CASP10, CASP14, CASP2, CASP3, CASP4, CASP5, CASP6, CASP7, CASP8, CASP9, CCNH, CDC7, CDK1, CDK2, CDK3, CDK4, CDK5, CDK6, CDK7, CDK8, CDK9, CHUK, CNDP1, CSK, CSNK1A1, CSNK1D, CSNK1E, CSNK1G1, CSNK1G2, CSNK1G3, EGFR, ESPL1, F2, FGFR1, FGFR2, FGFR3, FGFR4, FLT1, FLT4, FURIN, FYN, GFRA1, GRK2, GRK3, GRK4, GRK5, GRK6, GRK7, GSK3A, GSK3B, GZMB, IGF1R, IGS_0000010, IGS_0000040, IGS_0000077, IKBKB, IKBKE, IKBKG, IMR_0001819, INSR, IRAK1, IRAK2, IRAK4, ITK, JAK1, JAK2, JAK3, KDR, KIT, KLK3, LCK, LTK, MAP2K1, MAP2K2, MAP2K3, MAP2K4, MAP2K5, MAP2K6, MAP2K7, MAP3K1, MAP3K10, MAP3K11, MAP3K12, MAP3K13, MAP3K14, MAP3K2, MAP3K21, MAP3K3, MAP3K5, MAP3K7, MAP3K8, MAP3K9, MAP4K2, MAP4K3, MAPK1, MAPK10, MAPK11, MAPK12, MAPK13, MAPK14, MAPK3, MAPK7, MAPK8, MAPK9, MAPKAPK2, MAPKAPK3, MAPKAPK5, MET, MKNK1, MNAT1, MOS, MTOR, NCSTN, NGFR, NLK, NTRK1, PAK1, PAK2, PAK4, PAK5, PAK6, PDGFRA, PDGFRB, PDPK1, PLK1, PLK3, PRKAA1, PRKAA2, PRKAB1, PRKAB2, PRKACA, PRKACB, PRKACG, PRKAG1, PRKAG2, PRKAG3, PRKAR1A, PRKAR1B, PRKAR2A, PRKAR2B, PRKCA, PRKCB, PRKCD, PRKCE, PRKCG, PRKCH, PRKCI, PRKCQ, PRKCZ, PRKG1, PRKG2, PSEN1, PSEN2, PSENEN, PSMA1, PSMA2, PSMA3, PSMA4, PSMA5, PSMA6, PSMA7, PSMB1, PSMB10, PSMB2, PSMB3, PSMB4, PSMB5, PSMB6, PSMB7, PSMB8, PSMB9, PSMC1, PSMC2, PSMC3, PSMC4, PSMC5, PSMD1, PSMD10, PSMD11, PSMD12, PSMD13, PSMD2, PSMD3, PSMD4, PSMD5, PSMD6, PSMD7, PSMD8, PSMD9, PTK2, PTK2B, Q9GSZ3, Q9V566, RAF1, RHBDL1, RHBDL2, RIPK1, RIPK2, RIPK3, RPS6KA1, RPS6KA2, RPS6KA3, RPS6KA6, RPS6KB1, RPS6KB2, RYK, SRC, SYK, TEC, TGFBR1, TGFBR2, TLL1, TLL2, TYK2, WEE1, ZAP70

Pathway: Drosophila Toll-like receptor signaling ( Drosophila Toll-like receptor signaling )
INOH (Pathway Commons 12) MI0022508; GO: Toll signaling pathway (GO:0008063)

Contains the pathways:
- DIF signaling ( Drosophila Toll-like receptor signaling )
- DIF:Dorsal signaling ( Drosophila Toll-like receptor signaling )
- Dorsal signaling ( Drosophila Toll-like receptor signaling )

PMID: 12614458, 10409696, 16924255, 12495727, 15797509